Organism: Homo sapiens

Steps in order:

Step 1: Palmitoylation
Equation: Wnt => Wnt {palmitoylated}
Compartment: endoplasmic reticulum
Catalysed by: Porcupine (IMR_0000981) [endoplasmic reticulum ( integral to membrane )]
Where:
  Wnt: any of WNT10A, WNT1, WNT5B, WNT7A, WNT8A, WNT11, WNT10B, WNT7B, WNT4, WNT3A, WNT3, WNT9B, WNT9A, WNT8B, WNT2B, WNT2, WNT16, WNT5A, WNT6
References, PMID: 15473860, 10694878, 12717451, 9288750, 8985181, 15166250
Next: step 2

Step 2: Translocation
Equation: Wnt {palmitoylated} [endoplasmic reticulum] => Wnt {palmitoylated} [extracellular region]
References, PMID: 15473860

Genes (20): IMR_0000981, WNT1, WNT10A, WNT10B, WNT11, WNT16, WNT2, WNT2B, WNT3, WNT3A, WNT4, WNT5A, WNT5B, WNT6, WNT7A, WNT7B, WNT8A, WNT8B, WNT9A, WNT9B

Pathway: Wnt secretory pathway (Mammal) ( Mammalian Wnt signaling pathway Diagram )
INOH (Pathway Commons 12) MI0018856

References, PMID: 15473860